MBD1 (methyl-CpG binding domain protein 1)
Homo sapiens, PhosphoSitePlus regulatory sites

Protein type: Transcription factor
UniProt: Q9UIS9

Modified sites with a known effect (2):
- K499 sumoylation: VVALPQVkQEKADTQ | function: molecular association, regulation | process: transcription, induced | protein binding: SETDB1 (disrupted) | PMID 17066076
- K538 sumoylation: DPGLPSVkQEPPDPE | function: molecular association, regulation | process: transcription, induced | protein binding: SETDB1 (disrupted) | PMID 17066076
